THA_1503 regulon
Thermotoga lettingae TMO, RegPrecise 3

Biological process: Multidrug resistance; Multidrug efflux
Regulator family: GntR/Others
Regulator locus tag: Tlet_0735
Regulog: THA_1503 - Thermotogales
Regulator type: Transcription factor
Size: 4 genes in 1 operons
Method: comparative genomics reconstruction; positions are relative to the first gene's start codon

Regulated operons:
- THA_1504-THA_1503-THA_1502-THA_1501. Site: AGTGTTCTAATAATATAGAACAAT at -46 (score 6.5). Genes: THA_1504 (Tlet_0734): hypothetical protein; THA_1503 (Tlet_0735): Transcriptional regulator, GntR family; THA_1502 (Tlet_0736): ABC transporter, permease protein; THA_1501 (Tlet_0737): ABC transporter, ATP-binding protein.
